# PARD6/SMURF1
Type: complex
Organism: Homo sapiens
Identifier: SIGNOR-C112
Members: SMURF1, PARD6A

Curated causal relations that act on it:
PARD6A (Partitioning defective 6 homolog alpha) is a component of PARD6/SMURF1 (complex).
  Evidence (PMID 15761148; Homo sapiens, NMuMg cell): The Par6-Smurf1 complex then mediates the localized ubiquitination of RhoA to enable the TGF_-dependent dissolution of tight junctions during EMT.

SMURF1 (E3 ubiquitin-protein ligase SMURF1) is a component of PARD6/SMURF1 (complex).
  Evidence (PMID 15761148; Homo sapiens, NMuMg cell): The Par6-Smurf1 complex then mediates the localized ubiquitination of RhoA to enable the TGF_-dependent dissolution of tight junctions during EMT.